Curated chemical-gene interactions, Comparative Toxicogenomics Database
Organism: Macaca fascicularis

The compound results in increased expression of protein:
- FOS (PMID 14663205)

Compound: Haloperidol (MeSH D006220)
